The metabolic pathway networks of potential biomarkers in response to therapeutic and toxic mechanism of combination of FZ and BS in AIA rats
Investigation of Efficacy Enhancing and Toxicity Reducing Mechanism of Combination of Aconiti Lateralis Radix Praeparata and Paeoniae Radix Alba in Adjuvant-Induced Arthritis Rats by Metabolomics. Yun-fei Xie, et al. Evid Based Complement Alternat Med. 2019;2019:9864841. PMC6442482, F8

The metabolic pathway networks of potential biomarkers in response to therapeutic and toxic mechanism of combination of FZ and BS in AIA rats. The red marked metabolites were associated with the therapeutic mechanism. The blue marked metabolites were associated with the toxic mechanism.

Automatic matches of the figure's words to Homo sapiens gene names (unchecked): BRAP
